Nitric Oxide Signaling Pathway
Source: PathBank, through Pathway Commons. Organism: Homo sapiens.
Genes (24): ALDH2, CACNA1A, CACNA1C, CACNA1G, CACNA1H, CACNA2D2, CACNB1, CALM1, CHRNA4, CHRNB2, DLG4, GRIN1, GRIN2A, GRIN3A, KCNQ2, KCNQ3, KCNQ4, KCNQ5, NOS1, ORAI1, PPP3CA, PRKACB, PRKCA, XDH
Small molecules (5): 1,2-dinitroglycerol; calcium(2+); nitric oxide; nitrite; nitroglycerin
Pathway Commons derived these pairs by rule from the database's reactions. Any PMIDs belong to those reactions, and may not test the pair.

Relations between its molecules:
- nitrite is consumed under control of XDH.
- nitroglycerin is consumed under control of ALDH2 [PMID 16051882, 18272654].
- nitrite is used to produce nitric oxide.
- nitroglycerin is used to produce 1,2-dinitroglycerol, nitrite.
- ALDH2 controls production of nitrite; 1,2-dinitroglycerol [PMID 8063809, 10779131, 11889009, 12048254, 14597579, 15377279 and 6 more].
- XDH controls production of nitric oxide [PMID 20888885].
- Each of CACNA1A, CACNB1, CHRNA4, CHRNB2, GRIN1, GRIN2A, ORAI1 controls transport of the chemical calcium(2+) [PMID 1309948, 2457808, 2844759, 5961668, 6218823, 8107964 and 49 more].
- Each of CACNA1C, CACNA2D2 controls transport of the chemical calcium(2+) [PMID 1309948, 2457808, 2844759, 5961668, 6218823, 7641683 and 63 more].
- Each of CACNA1G, CACNA1H, GRIN3A, KCNQ2, KCNQ3, KCNQ4, KCNQ5 controls transport of the chemical calcium(2+).
- Found in complexes with one another: GRIN1, GRIN2A, GRIN3A [PMID 14681455, 18184566, 19793963, 22246434, 24386575, 25556790 and 1 more].
- Found in complexes with one another: PRKACB, PRKCA.
- CALM1 interacts with NOS1.
- DLG4 interacts with NOS1 [PMID 8625413, 9459447].
- NOS1 interacts with PPP3CA, PRKACB; PRKCA [PMID 10400690].